fatty acid biosynthesis initiation (type I)

Organisms with evidence: Homo sapiens, Arabidopsis thaliana, Streptomyces venezuelae ATCC 10712, Saccharomyces cerevisiae
Source: MetaCyc

Identifier: PWY-5966-1
Synonyms: fatty acid biosynthesis initiation (animals and fungi, cytoplasm)
Pathway class: Fatty Acid Biosynthesis Initiation
Part of: superpathway of mycolate biosynthesis
Linked pathways: an acetoacetyl-[acp domain within a fatty acid synthase] -> palmitate biosynthesis I (type I fatty acid synthase)
Expected taxonomic range: Opisthokonta

Reaction steps:
1. ATP + acetyl-CoA + hydrogencarbonate => ADP + phosphate + malonyl-CoA + H+ (EC 6.4.1.2; ACETYL-COA-CARBOXYLTRANSFER-RXN)
   enzyme: acetyl-CoA carboxylase [Homo sapiens], encoded by ACC1 (Q13085); located in cytoskeleton, cytosol, mitochondrion, cytoplasm, nucleolus
   enzyme: acetyl-CoA carboxylase [Homo sapiens], encoded by ACC2 (O00763); located in membrane, mitochondrion, nucleus, cytoplasm
   enzyme: acetyl-CoA carboxylase [Arabidopsis thaliana], encoded by ACC1 (At1g36160)
   enzyme: acetyl CoA carboxylase [Streptomyces venezuelae], encoded by jadJ (Q9XCV7); cofactors: biotin
   enzyme: acetyl-coenzyme A carboxylase, mitochondrial [Saccharomyces cerevisiae], encoded by HFA1 (YMR207C); cofactors: biotin
2. a holo-[acyl carrier protein] domain within a fatty acid synthase + acetyl-CoA => an acetyl-[acp domain within a fatty acid synthase] + coenzyme A (EC 2.3.1.85, 2.3.1.86; RXN66-610)
   enzyme: acetyl-CoA:[acyl-carrier protein] transacylase [Saccharomyces cerevisiae], encoded by FAS1 (YKL182W)
   enzyme: acetyl-CoA:[acyl-carrier protein] transacylase [Homo sapiens], encoded by FASN (P49327); located in cytoplasm, plasma membrane (sensu Animalia), cytosol, Golgi apparatus, mitochondrion
3. malonyl-CoA + an acetyl-[acp domain within a fatty acid synthase] + H+ => an acetoacetyl-[acp domain within a fatty acid synthase] + coenzyme A + CO2 (EC 2.3.1.86, 2.3.1.85; RXN66-613)
   enzyme: acetoacetyl-[acp] synthase [Homo sapiens], encoded by FASN (P49327); located in cytoplasm, plasma membrane (sensu Animalia), cytosol, Golgi apparatus, mitochondrion
   enzyme: acetoacetyl-[acp] synthase [Saccharomyces cerevisiae], encoded by FAS2 (YPL231W)
   follows step 1

Genes (7): ACC1, ACC2, jadJ, HFA1, FAS1, FASN, FAS2
